Gluconeogenesis in Synechococcus sp. (strain CC9311)

Class: Carbohydrate biosynthesis

Member: Triosephosphate isomerase, gene tpiA (sync_1210), UniProt Q0IAV3, EC 5.3.1.1
  D-glyceraldehyde 3-phosphate = dihydroxyacetone phosphate [RHEA:18585]
  Location: Cytoplasm
  Function: Involved in the gluconeogenesis. Catalyzes stereospecifically the conversion of dihydroxyacetone phosphate (DHAP) to D-glyceraldehyde-3-phosphate (G3P).
  Evidence for the pathway: by sequence model
